Reaction: sn-glycerol 3-phosphate + Acyl-CoA = CoA + a 1-acyl-sn-glycero-3-phosphate
Not balanced or not checked.
Compounds:
- sn-glycerol 3-phosphate (MNXM66; chebi:57597), C3H7O6P, charge -2, SMILES O=P([O-])([O-])OC[C@H](O)CO
- Acyl-CoA (MNXM729259; keggC:C00040), C22H35N7O17P3S*, charge 0, SMILES [*]C(=O)SCCNC(=O)CCNC(=O)[C@H](O)C(C)(C)COP(=O)(O)OP(=O)(O)OC[C@H]1O[C@@H](N2C=NC3=C2N=CN=C3N)[C@H](O)[C@@H]1OP(=O)(O)O
- CoA (MNXM727276; chebi:57287), C21H32N7O16P3S, charge -4, SMILES CC(C)(COP(=O)([O-])OP(=O)([O-])OC[C@H]1O[C@@H](N2C=NC3=C2N=CN=C3N)[C@H](O)[C@@H]1OP(=O)([O-])[O-])[C@@H](O)C(=O)NCCC(=O)NCCS
- a 1-acyl-sn-glycero-3-phosphate (MNXM728506; chebi:57970), C4H6O7P*, charge -2, SMILES [*]C(=O)OC[C@@H](O)COP(=O)([O-])[O-]

The same reaction in each source database:
- KEGG: sn-Glycerol 3-phosphate + Acyl-CoA <=> 1-Acyl-sn-glycerol 3-phosphate + CoA

Names: acyl-CoA:sn-glycerol-3-phosphate 1-O-acyltransferase; glycerol-3-phosphate 1-O-acyltransferase
EC numbers: 2.3.1.15 (glycerol-3-phosphate 1-O-acyltransferase)
Source identifiers: KEGG R00851
MetaNetX MNXR147073
